A KEGG module

## Reaction steps
1. L-Tryptophan => 4-(3-Methylbut-2-enyl)-L-tryptophan. Dimethylallyl diphosphate + L-Tryptophan <=> Diphosphate + 4-(3-Methylbut-2-enyl)-L-tryptophan (R01657, EC 2.5.1.34); catalysed by tryptophan 4-dimethylallyltransferase (FGAPT2, K14130).
2. 4-(3-Methylbut-2-enyl)-L-tryptophan => 4-Dimethylallyl-L-abrine. 4-(3-Methylbut-2-enyl)-L-tryptophan + S-Adenosyl-L-methionine <=> 4-Dimethylallyl-L-abrine + S-Adenosyl-L-homocysteine (R10166, EC 2.1.1.261); catalysed by 4-dimethylallyltryptophan N-methyltransferase (FGAMT, K18884).
3. 4-Dimethylallyl-L-abrine => Chanoclavine-I. 4-Dimethylallyl-L-abrine <=> Chanoclavine-I (R12104).
4. Chanoclavine-I => Chanoclavine-I aldehyde. Chanoclavine-I + NAD+ <=> Chanoclavine-I aldehyde + NADH + H+ (R10128, EC 1.1.1.332); catalysed by chanoclavine-I dehydrogenase (ChaDH, K17746).

## Required orthologs, block by block
1. tryptophan 4-dimethylallyltransferase (FGAPT2, K14130)
2. 4-dimethylallyltryptophan N-methyltransferase (FGAMT, K18884)
3. chanoclavine-I dehydrogenase (ChaDH, K17746)

## Logical definition
K14130 K18884 K17746

## Organisms with the complete set
  7 genomes: Fungi 7
  Including Metarhizium acridum, Metarhizium robertsii, Metarhizium brunneum, Glarea lozoyensis, Aspergillus fumigatus, Trichophyton benhamiae

The module described above: Chanoclavine aldehyde biosynthesis, tryptophan => chanoclavine-I aldehyde
KEGG module M00963
Class: Pathway modules > Biosynthesis of other secondary metabolites > Biosynthesis of phytochemical compounds

## Pathways
  Indole alkaloid biosynthesis (map00901)
  Metabolic pathways (map01100)
  Biosynthesis of secondary metabolites (map01110)

## References
  Wallwey C et al. Genome mining reveals the presence of a conserved gene cluster for the biosynthesis of ergot alkaloid precursors in the fungal family Arthrodermataceae. Microbiology 158:1634-44 (2012) PMID:22403186
